geranylgeranyl-diphosphate diphosphate-lyase (cyclizing, pseudolaradiene-forming)
KEGG reaction R11845

[Equation]
Geranylgeranyl diphosphate <=> Pseudolaratriene + Diphosphate

[Compounds]
  Diphosphate (C00013, H4P2O7)
  Geranylgeranyl diphosphate (C00353, C20H36O7P2)
  Pseudolaratriene (C21706)

[Enzymes]
  pseudolaratriene synthase (EC 4.2.3.180)

[Cross-references]
  RHEA: 54119
